L-tryptophan biosynthesis in Trichormus variabilis (strain ATCC 29413 / PCC 7937) (Anabaena variabilis)

Class: Amino-acid biosynthesis

Sub-pathway: L-tryptophan from chorismate
Step 2 of 5: Anthranilate phosphoribosyltransferase, gene trpD (Ava_4408), UniProt Q3M4T0, EC 2.4.2.18
  N-(5-phospho-beta-D-ribosyl)anthranilate + diphosphate = 5-phospho-alpha-D-ribose 1-diphosphate + anthranilate [RHEA:11768]
  Cofactors: Mg(2+)
  Evidence for the pathway: by sequence model
Step 3 of 5: N-(5'-phosphoribosyl)anthranilate isomerase, gene trpF (Ava_2538), UniProt Q3MA33, EC 5.3.1.24
  N-(5-phospho-beta-D-ribosyl)anthranilate = 1-(2-carboxyphenylamino)-1-deoxy-D-ribulose 5-phosphate [RHEA:21540]
  Evidence for the pathway: by sequence model
Step 5 of 5: Tryptophan synthase alpha chain, gene trpA (Ava_2082), UniProt Q3MBD2, EC 4.2.1.20
  (1S,2R)-1-C-(indol-3-yl)glycerol 3-phosphate + L-serine = D-glyceraldehyde 3-phosphate + L-tryptophan + H2O [RHEA:10532]
  Evidence for the pathway: by sequence model
Step 5 of 5: Tryptophan synthase beta chain, gene trpB (Ava_1911), UniProt Q3MBV3, EC 4.2.1.20
  (1S,2R)-1-C-(indol-3-yl)glycerol 3-phosphate + L-serine = D-glyceraldehyde 3-phosphate + L-tryptophan + H2O [RHEA:10532]
  Cofactors: pyridoxal 5'-phosphate
  Function: The beta subunit is responsible for the synthesis of L-tryptophan from indole and L-serine.
  Evidence for the pathway: by sequence model
